OSH7 (SGD:S000001043)
Organism: Saccharomyces cerevisiae S288C
Type: Gene Ontology causal activity model

Annotated activities:
- OSH7 has lipid binding [PMID 20008566]
- OSH7 acts in sterol transport [PMID 16585271]
- OSH7 acts in late endosome to vacuole transport [PMID 16096648]
- OSH7 acts in piecemeal microautophagy of the nucleus [PMID 15367582]
- OSH7 acts in endocytosis [PMID 15173322]
- OSH7 acts in exocytosis [PMID 17004323]
- OSH7 acts in sterol metabolic process [PMID 16096648]
- OSH7 acts in maintenance of cell polarity [PMID 17004323]
- OSH7 has phosphatidylserine binding [PMID 11238399]
- OSH7 has phosphatidylserine transfer activity; input 3-sn-phosphatidyl-L-serine(1-); occurs in endoplasmic reticulum-plasma membrane contact site; output 3-sn-phosphatidyl-L-serine(1-); part of intermembrane phospholipid transfer [PMID 23934110]
- OSH7 has phosphatidylserine-phosphatidylinositol-4-phosphate exchange activity; input 1-phosphatidyl-1D-myo-inositol 4-phosphate(3-); input 3-sn-phosphatidyl-L-serine(1-); occurs in endoplasmic reticulum-plasma membrane contact site; output 1-phosphatidyl-1D-myo-inositol 4-phosphate(3-); output 3-sn-phosphatidyl-L-serine(1-); part of intermembrane phospholipid transfer [PMID 11238399]
- OSH7 has sterol transfer activity [PMID 29487131]
Other statements:
- OSH7 (located in cortical endoplasmic reticulum) [PMID 20008566]
- OSH7 (located in cytoplasm) [PMID 16096648]
- OSH7 (located in cytosol) [PMID 26928762]